Pathway: 3-deoxy-D-manno-octulosonate biosynthesis
Organism: Escherichia coli O157:H7

Class: Carbohydrate biosynthesis

Sub-pathway: 3-deoxy-D-manno-octulosonate from D-ribulose 5-phosphate
Step 1 of 3: Arabinose 5-phosphate isomerase KdsD, gene kdsD (Z4560), UniProt Q8X9J0, EC 5.3.1.13
  D-arabinose 5-phosphate = D-ribulose 5-phosphate [RHEA:23104]
Step 2 of 3: 2-dehydro-3-deoxyphosphooctonate aldolase, gene kdsA (Z1986), UniProt Q8XDE7, EC 2.5.1.55
  D-arabinose 5-phosphate + phosphoenolpyruvate + H2O = 3-deoxy-alpha-D-manno-2-octulosonate-8-phosphate + phosphate [RHEA:14053]
  Location: Cytoplasm
  Evidence for the pathway: by sequence model
Step 3 of 3: 3-deoxy-D-manno-octulosonate 8-phosphate phosphatase KdsC, gene kdsC (Z4561), UniProt P0ABZ5, EC 3.1.3.45
  3-deoxy-alpha-D-manno-2-octulosonate-8-phosphate + H2O = 3-deoxy-alpha-D-manno-oct-2-ulosonate + phosphate [RHEA:11500]
  Cofactors: Mg(2+)
  Evidence for the pathway: by similarity
